Scheme of the interaction between the intrinsic apoptosis, autophagy and stress response pathways governing the HepG2 response to CdS QDs
Data on HepG2 cells changes following exposure to cadmium sulphide quantum dots (CdS QDs). Laura Paesano, et al. Data Brief. 2017 Apr;11:72-97. PMC5257030, F8

Scheme of the interaction between the intrinsic apoptosis, autophagy and stress response pathways governing the HepG2 response to CdS QDs. Up-regulation is indicated by red arrows and down-regulation by green arrows. Mitochondrial dysfunction is linked to oxidative stress, as the mitochondria are both generators of, and targets for ROS. CdS QDs may undergo autophagic sequestration and then selective compartmentalization in autophagosome, leading to a dysfunctional autophagic pathway due to the inhibition of autophagic flux. The effect could also be associated with an accumulation of ubiquitinated proteins.

Possible Homo sapiens genes, matched automatically to the figure's text: ATG3, ATG13, ATG14, ATG7, BCL2, BAX, APAF1, DNAJB9
